OR2A14 (Homo sapiens): relations recorded in Comparative Toxicogenomics Database
This database curates links between chemicals and genes. Its gene-to-gene pairs are inferred by rule, often only because both genes are linked to the same chemical, so the cited papers may not show a direct effect.

OR2A14 is affected by CGP 52608 [PMID 28238834]; arsenite(3-) [PMID 23974009]; atrazine [PMID 22378314]; benzo[a]pyrene [PMID 27901495].
OR2A14 is in a complex with RORA.